# Alcophosphamide
KEGG compound C16551

[Properties]
  Formula: C7H17Cl2N2O3P
  Exact mass: 278.0354
  Mol weight: 279.10

[Reactions]
  Aldophosphamide + NADH + H+ <=> Alcophosphamide + NAD+ (R08281, EC 1.1.1.1)

[Pathways]
  Drug metabolism - cytochrome P450 (map00982)

[Cross-references]
  CAS: 52336-54-6
  PubChem: 51090880
  ChEBI: 80559
  J-GLOBAL: J562.727C
